nuclear factor of activated T-cells, cytoplasmic 4
KEGG ortholog K17334
Symbol: NFATC4, NFAT3

Pathways:
Calcium signaling pathway (map04020)
cGMP-PKG signaling pathway (map04022)
Efferocytosis (map04148)
Cellular senescence (map04218)
Wnt signaling pathway (map04310)
Axon guidance (map04360)
C-type lectin receptor signaling pathway (map04625)
Oxytocin signaling pathway (map04921)
Hepatitis B (map05161)
Human cytomegalovirus infection (map05163)
Human T-cell leukemia virus 1 infection (map05166)
Kaposi sarcoma-associated herpesvirus infection (map05167)
Human immunodeficiency virus 1 infection (map05170)

Functional classification:
KEGG Orthology (KO) > Brite Hierarchies > Protein families: genetic information processing > Transcription factors
Transcription factors > Eukaryotic type > beta-Scaffold factors with minor groove contacts > RHR (Rel homology region) NF-AT

Genes in model organisms:
Homo sapiens (human): NFATC4
Mus musculus (house mouse): Nfatc4
Rattus norvegicus (rat): Nfatc4
Danio rerio (zebrafish): nfatc4

References:
Hoey T et al. Isolation of two new members of the NF-AT gene family and functional characterization of the NF-AT proteins. Immunity 2:461-72 (1995) PMID:7749981
